CRYBA2 (crystallin, beta A2)
Signalling relations curated in SPIKE. Organism: Homo sapiens.

- Interacts with: CRYBB2 (Y2H) [PMID 17662718]; CRYBB1 (Y2H) [PMID 17662718]; CRYBB3 (Y2H) [PMID 17662718]; CALCOCO1 (IP) [PMID 16189514, 16713569]